Organism: Ureaplasma parvum serovar 3 (strain ATCC 27815 / 27 / NCTC 11736)

Sub-pathway: CO(2) and NH(3) from urea (urease route)
Step 1 of 1: Urease subunit gamma, gene ureA (UPA3_0453), UniProt B1AJ75, EC 3.5.1.5
  urea + 2 H2O + H(+) = hydrogencarbonate + 2 NH4(+) [RHEA:20557]
  Location: Cytoplasm
  Evidence for the pathway: by sequence model
Step 1 of 1: Urease subunit beta, gene ureB (UPA3_0452), UniProt B1AJ74, EC 3.5.1.5
  urea + 2 H2O + H(+) = hydrogencarbonate + 2 NH4(+) [RHEA:20557]
  Location: Cytoplasm
  Evidence for the pathway: by sequence model
Step 1 of 1: Urease subunit alpha, gene ureC (UPA3_0451), UniProt B1AJ73, EC 3.5.1.5
  urea + 2 H2O + H(+) = hydrogencarbonate + 2 NH4(+) [RHEA:20557]
  Cofactors: Ni cation
  Location: Cytoplasm
  Evidence for the pathway: by sequence model

Pathway: urea degradation (nitrogen metabolism) in Ureaplasma parvum serovar 3 (strain ATCC 27815 / 27 / NCTC 11736).
